LTF (lactotransferrin)
Signalling relations curated in SPIKE. Organism: Homo sapiens.

Upstream: CEBPA activates (+) LTF by transcription regulation [Khanna-Gupta 2000, PMID 10845904]
Interacts with: SGK1 (IP) [PMID 17353931]; MUC7 (IP) [PMID 16189514]; CD14 (IP) [PMID 16189514]; LYZ (IP) [PMID 16189514]; CDK5RAP3 (IP) [PMID 17353931]